Curated chemical-gene interactions, Comparative Toxicogenomics Database
Organism: Bos taurus

Interactions in context:
- 9-deaza-9-(3-thienylmethyl)guanine inhibits the reaction [[PNP protein co-treated with Dithiothreitol co-treated with Inosine] results in increased reduction of the compound] (PMID 12388830)
- Acyclovir inhibits the reaction [[PNP protein co-treated with Dithiothreitol co-treated with Inosine] results in increased reduction of the compound] (PMID 12388830)
- forodesine inhibits the reaction [[PNP protein co-treated with Dithiothreitol co-treated with Inosine] results in increased reduction of the compound] (PMID 12388830)
- Guanine inhibits the reaction [[PNP protein co-treated with Dithiothreitol co-treated with Inosine] results in increased reduction of the compound] (PMID 12388830)
- Hypoxanthine inhibits the reaction [[PNP protein co-treated with Dithiothreitol co-treated with Inosine] results in increased reduction of the compound] (PMID 12388830)
- Mersalyl inhibits the reaction [[PNP protein co-treated with Dithiothreitol co-treated with Inosine] results in increased reduction of the compound] (PMID 12388830)
- p-Chloromercuribenzoic Acid inhibits the reaction [[PNP protein co-treated with Dithiothreitol co-treated with Inosine] results in increased reduction of the compound] (PMID 12388830)
- Phosphates inhibits the reaction [[PNP protein co-treated with Dithiothreitol co-treated with Inosine] results in increased reduction of the compound] (PMID 12388830)
- [PNP protein co-treated with Dimercaprol co-treated with Inosine] results in increased reduction of the compound (PMID 12388830)
- [PNP protein co-treated with Dithiothreitol co-treated with Guanosine] results in increased reduction of the compound (PMID 12388830)
- [PNP protein co-treated with Dithiothreitol co-treated with Inosine] results in increased reduction of the compound (PMID 12388830)
- [PNP protein co-treated with Mercaptoethanol co-treated with Inosine] results in increased reduction of the compound (PMID 12388830)
- [PNP protein co-treated with Unithiol co-treated with Inosine] results in increased reduction of the compound (PMID 12388830)

Compound: arsenic acid (MeSH C025657)
